SynGO synapse annotation of Pdlim5
GO-CAM causal activity model. Organism: Rattus norvegicus.
Rationale: Figure 1, 2: PDLIM5 (aka. ENH, Enigma Homolog) and SPAR (Spine-Associated RapGAP, gene SIPA1L1) co-immunoprecipitated and interacted in yeast two-hybrid. Figure 4: Cultured hippocampal neurons at 19DIV were immunostained for endogenous PDLIM5, PSD95 (DLG4), synaptophysin (SYP) and GAD65 (GAD2). PDLIM5 partially co-localized with both pre- and post-synaptic marker proteins SYP and DLG4 but not inhibitory synapse marker GAD65. Figure 8: postsynaptic localization of PDLIM5 is increased upon PKC activation in cultured hippocampal neurons at 27DIV.. Experimental description: M&M: "For spine morphology studies, hippocampal primary neuronal cultures prepared from embryonic day (E) 18-19 rat embryos were plated at high density (~750 cells mm-2)" antibody: "PDLIM5 antibodies GU8 were produced by immunization of rabbits with pMal-PDLIM5 PDZ domain (Cocalico Biologicals)." constructs: "PDLIM5a, PDLIM5b, and Enigma cDNAs were obtained by PCR from a rat brain Marathon cDNA library using amino- and carboxy-terminus primers and cloned into vector HA-GW1 or myc-GW1. Deletion constructs were generated by PCR with appropriate primers. For PDLIM5 and Enigma deletions in pGAD10, regions are denoted in Fig. 1A. HA-PDLIM5aΔLIM in GW1 lacks aa477-497. Deletions for SPAR-Act2 domain cloned in pBHA were ΔN (aa 1313-1505), ΔNC (aa 1313-1415) and ΔC (1216-1415)."

Annotated activities:
1. activity of Pdlim5 [PMID 19900557]
   occurs in: postsynapse (part of glutamatergic synapse (part of hippocampal formation)) [PMID 19900557]

Gene products: Pdlim5